Organism: Homo sapiens
Source: PhosphoSitePlus regulatory sites

Modified sites with a known effect (1):
- T716 phosphorylation: EYMHRRQtFIDNTDS | function: molecular association, regulation; intracellular localization | process: cytoskeletal reorganization | protein binding: RAC1 (induced); AKAP11 (induced) | note: recruitment of active Rac to the complex, membrane ruffling; membrane ruffles | PMID 21460214; 21776420

Protein: IQGAP2 (IQ motif containing GTPase activating protein 2)
Protein type: G protein regulator, misc.; Motility/polarity/chemotaxis
UniProt: Q13576
